EC 6.3.2.2: glutamate-cysteine ligase (BRENDA) (part 10 of 12)
Reaction: ATP + L-glutamate + L-cysteine = ADP + phosphate + gamma-L-glutamyl-L-cysteine

Protein in Rhodotorula diobovata: A0A0U2SCI4 [Kong 2017]
Natural substrates and products in Rhodotorula diobovata: ATP + L-glutamate + L-cysteine -> ADP + phosphate + gamma-L-glutamyl-L-cysteine [Kong 2017]
Cofactors in Rhodotorula diobovata: ATP [Kong 2017]
Metals and ions in Rhodotorula diobovata: Mg2+ (required) [Kong 2017]
Specific activity in Rhodotorula diobovata: 0.25 µmol/min/mg (pH and temperature not specified in the publication) [Kong 2017]; 0.25 µmol/min/mg (simulated calculations, pH and temperature not specified in the publication) [Kong 2017]
Function in Rhodotorula diobovata: evolution (Gsh1 belongs to the eu-GC superfamily) [Kong 2017]; evolution (the enzyme encoded by GSH1 belongs to the eu-GC superfamily) [Kong 2017]; malfunction (a gene disruptant mutant without GSH1 gene cannot grow in the absence of GSH) [Kong 2017]; metabolism (the enzyme catalyzes the first step of ATP-dependent glutathione biosynthesis from L-glutamate and L-cysteine) [Kong 2017]; metabolism (the enzyme catalyzes the first step of ATP-dependent glutathione biosynthesis from L-glutamate and L-cysteine. GSH production occurs through two mechanisms: de novo synthesis and GSSG recycling. De novo synthesis occurs in a two-step reaction catalyzed by the two separate enzymes, glutamate cysteine ligase and glutathione synthetase, EC 6.3.2.3) [Kong 2017]; physiological function (the enzyme is important in the biosynthesis of glutathione, the rate of GSH formation is limited by Gsh1 activity) [Kong 2017]; physiological function (the enzyme is required for biosynthesis of glutathione. Glutathione (GSH) fulfills a variety of metabolic functions, participates in oxidative stress response, and defends against toxic actions of heavy metals and xenobiotics) [Kong 2017]
Localisation in Rhodotorula diobovata: the enzyme has no N-terminal sequences that conforms to the physicochemical properties of a signal peptides or a mitochondrial transit peptides [Kong 2017]
Source tissue in Rhodotorula diobovata: cell culture (optimal fermentation conditions are 25°C, 2 days, pH 6.0, and aeration level 1 vvm) [Kong 2017]
Variants in Rhodotorula diobovata: deletion of genes GSH1 and GSH2 (encoding glutathione synthetase) using the CRISPR-Cas9 nuclease system [Kong 2017]; generation of an GSH1 enzyme deletion mutant using the CRISPR-Cas9 nuclease system [Kong 2017]
Subunits in Rhodotorula diobovata: x * 90500, about, sequence calculation [Kong 2017]; enzyme secondary structure analysis [Kong 2017]; secondary structure analysis, overview [Kong 2017]
pI in Rhodotorula diobovata: 5.28 (sequence calculation) [Kong 2017]
Cloning in Rhodotorula diobovata: gene GSH1 or GCL, DNA and amino acid sequence determination and analysis, phylogenetic analysis, recombinant expression in Escherichia coli strain BL21(DE3) [Kong 2017]; gene GSH1, screening and DNA and amino acid sequence determination and analysis, phylogenetic analysis, recombinant expression in Escherichia coli strain BL21 [Kong 2017]
Application in Rhodotorula diobovata: synthesis (Rhodosporidium diobovatum with its GSH1 and GSH2 genes can be useful for industrial GSH production) [Kong 2017]
Names used in Rhodotorula diobovata: GCL [Kong 2017]; GCL (gene name, UniProt) [Kong 2017]; glutamate cysteine ligase [Kong 2017]; glutamate cysteine ligase gene [Kong 2017]; GSH1 [Kong 2017]

Protein in Ovis aries: studied in [Board 1980, Griffith 1999]
Reaction and mechanism in Ovis aries: ATP + L-glutamate + L-cysteine = ADP + phosphate + gamma-L-glutamyl-L-cysteine (enzyme-bound reaction intermediate is a gamma-glutamyl-phosphate, active site cysteine, mechanism) [Griffith 1999]
Natural substrates and products in Ovis aries: ATP + L-Glu + L-Cys => ADP + phosphate + gamma-L-Glu-L-Cys (rate limiting and first step in glutathione biosynthesis, GSH metabolism, overview) [Griffith 1999]; GSH synthesis is controlled by the amount of enzyme, L-cysteine and by feedback inhibition exerted by GSH [Griffith 1999]
Substrates and products in Ovis aries: ATP + L-Glu + L-2-aminobutanoate -> ADP + phosphate + gamma-L-Glu-2-aminobutanoate [Board 1980]; ATP + L-Glu + L-Cys -> ADP + phosphate + gamma-L-Glu-L-Cys [Board 1980]; ATP + L-Glu + L-Cys => ADP + phosphate + gamma-L-Glu-L-Cys [Griffith 1999]
Cofactors in Ovis aries: ATP (the gamma-phosphate is located close to the glutamate binding site by the glycine-rich P-loop, built by the motif M(A/G)FGMGXXCLQ, to facilitate the formation of the enzyme-bound reaction intermediate gamma-glutamyl-phosphate) [Griffith 1999]
Inhibitors (-) in Ovis aries: glutathione [Board 1980]; cysteamine (rapid inactivation, reversible by thiols) [Griffith 1999]; GSH (feedback inhibition) [Griffith 1999]
Localisation in Ovis aries: cytosol (exclusively) [Griffith 1999]
Source tissue in Ovis aries: erythrocyte (normal and low-GSH sheep erythrocytes) [Board 1980]; erythrocyte [Griffith 1999]; kidney [Griffith 1999]; liver [Griffith 1999]
Subunits in Ovis aries: dimer (1 * 73000, about, heavy catalytic subunit, + 1 * 31000, about, light regulatory subunit, SDS-PAGE) [Griffith 1999]; quarternary structure [Griffith 1999]
Molecular weight in Ovis aries: 78000 Da (gel filtration) [Board 1980]; 31000 Da (1 * 73000, about, heavy catalytic subunit, + 1 * 31000, about, light regulatory subunit, SDS-PAGE) [Griffith 1999]; 73000 Da (1 * 73000, about, heavy catalytic subunit, + 1 * 31000, about, light regulatory subunit, SDS-PAGE) [Griffith 1999]
pH optimum in Ovis aries: 7 [Board 1980]
Stability in Ovis aries: enzyme is inactivated by freezing [Griffith 1999]
Storage in Ovis aries: -20°C, purified enzyme, 25% glycerol, indefinitely stable [Griffith 1999]
Purification in Ovis aries: from erythrocyte [Griffith 1999]
Names used in Ovis aries: gamma-GCS [Griffith 1999]; gamma-Glutamylcysteine synthetase [Griffith 1999]

Protein in Brassica juncea: GSH1 (O23736) [Hothorn 2006, Gromes 2008]
Natural substrates and products in Brassica juncea: ATP + L-glutamate + L-cysteine -> ADP + phosphate + gamma-L-glutamyl-L-cysteine (rate-limiting step in the biosynthesis of GSH. The regulatory mechanism is based on two intramolecular redox-sensitive disulfide bonds. Reduction of one disulfide bond allows a beta-hairpin motif to shield the active site of Brassica juncea GCL, thereby preventing the access of substrates. Reduction of the second disulfide bond reversibly controls dimer to monomer transition of the glutamate-cysteine ligase that is associated with a significant inactivation of the enzyme) [Hothorn 2006]; ATP + L-glutamate + L-cysteine -> ADP + phosphate + gamma-L-glutamyl-L-cysteine (redox regulation of the enzyme, a redox switch based on CC2-mediated homodimerization is unique to plant GCL enzymes, overview) [Gromes 2008]
Substrates and products in Brassica juncea: ATP + L-glutamate + L-cysteine -> ADP + phosphate + gamma-L-glutamyl-L-cysteine [Gromes 2008]; the enzyme contains two intramolecular disulfide bridges, CC1 and CC2, which both strongly impact on GCL activity in vitro, cysteines of CC2 involved in the monomer-dimer transition in GCL. CC2 plays a role in GCL redox regulation, overview [Gromes 2008]
Cofactors in Brassica juncea: ATP [Gromes 2008]
Metals and ions in Brassica juncea: Mg2+ [Gromes 2008]
Inhibitors (-) in Brassica juncea: DTT [Gromes 2008]; glutathione (feedback inhibition) [Gromes 2008]; no inhibition by buthionine sulfoximine [Gromes 2008]; Na+ (69.2% inhibition at 300 mM) [Gromes 2008]
IC50 in Brassica juncea: 1.2 mM for DTT (wild-type enzyme) [Gromes 2008]; 3.8 mM for glutathione (mutant C356A enzyme) [Gromes 2008]; 5.5 mM for glutathione (wild-type enzyme) [Gromes 2008]; 5.5 mM for DTT (mutant C356A enzyme) [Gromes 2008]
KM in Brassica juncea: 0.12 mM for L-cysteine [Gromes 2008]; 1.3 mM for ATP [Gromes 2008]; 8.5 mM for L-glutamate [Gromes 2008]
kcat in Brassica juncea: 10190 s-1 for L-glutamate [Gromes 2008]; 10190 s-1 for L-cysteine [Gromes 2008]
Specific activity in Brassica juncea: 3.336 µmol/min/mg [Gromes 2008]
Variants in Brassica juncea: C356A (the mutant shows reduced inhibition by DTT, but increased inhibition by glutathione) [Gromes 2008]
Subunits in Brassica juncea: the enzyme contains two intramolecular disulfide bridges, CC1 and CC2, which both strongly impact on GCL activity in vitro, cysteines of CC2 involved in the monomer-dimer transition in GCL. Amino acids contributing to the homodimer interface in BjGCL are highly conserved among plant GCLs, but not in related proteobacterial GCLs [Gromes 2008]
Crystal structure in Brassica juncea: hanging drop vapor diffusion method, crystal structure at 2.1 A resolution [Hothorn 2006]
Names used in Brassica juncea: gamma-glutamylcysteine ligase [Gromes 2008]; GCL [Gromes 2008]

Protein in Plasmodium berghei: studied in [Sharma 2009]
Substrates and products in Plasmodium berghei: ATP + L-Glu + L-Cys -> ADP + phosphate + gamma-L-Glu-L-Cys [Sharma 2009]
Metals and ions in Plasmodium berghei: K+ (absolute requirement for Mg2+, Mn2+, and K+ ions) [Sharma 2009]; Mg2+ (absolute requirement for Mg2+, Mn2+, and K+ ions) [Sharma 2009]; Mn2+ (absolute requirement for Mg2+, Mn2+, and K+ ions) [Sharma 2009]
Inhibitors (-) in Plasmodium berghei: Ag+ (complete inactivation) [Sharma 2009]; Cd2+ (no residual activity) [Sharma 2009]; Co2+ (22% residual activity) [Sharma 2009]; Cu2+ (27% residual activity) [Sharma 2009]; glutathione (competitive to L-Glu, non-competitive to ATP and L-Cys) [Sharma 2009]; Hg2+ (no residual activity) [Sharma 2009]; Ni2+ (complete inactivation) [Sharma 2009]; Zn2+ (21% residual activity) [Sharma 2009]
Ki in Plasmodium berghei: 1.53 mM for glutathione (pH 8.2) [Sharma 2009]
KM in Plasmodium berghei: 0.53 mM for L-Cys (pH 8.2) [Sharma 2009]; 0.75 mM for L-Glu (pH 8.2) [Sharma 2009]; 0.92 mM for ATP (pH 8.2) [Sharma 2009]
Specific activity in Plasmodium berghei: 39.5 µmol/min/mg (pH 8.2) [Sharma 2009]
Localisation in Plasmodium berghei: cytosol [Sharma 2009]
Subunits in Plasmodium berghei: dimer (1 * 66000 + 1 * 57000, SDS-PAGE) [Sharma 2009]
Molecular weight in Plasmodium berghei: 57000 Da (1 * 66000 + 1 * 57000, SDS-PAGE) [Sharma 2009]; 66000 Da (1 * 66000 + 1 * 57000, SDS-PAGE) [Sharma 2009]; 120000 Da (PAGE) [Sharma 2009]
Storage in Plasmodium berghei: 4°C, stable for up to 96 h [Sharma 2009]

Protein in Ancylostoma ceylanicum: gclc (C1KBE8), gclm (C1KBE7) (genes GCLC and GCLM encoding catalytic heavy chain subunit and modifier light chain subunits) [Wisniewski 2014]
Natural substrates and products in Ancylostoma ceylanicum: ATP + L-glutamate + L-cysteine -> ADP + phosphate + gamma-L-glutamyl-L-cysteine [Wisniewski 2014]
Cofactors in Ancylostoma ceylanicum: ATP [Wisniewski 2014]
Metals and ions in Ancylostoma ceylanicum: Mg2+ (required) [Wisniewski 2014]
Function in Ancylostoma ceylanicum: metabolism (glutamate-cysteine ligase is one of the two enzymes involved in the synthesis of glutathione (GSH). This tripeptide is synthesized by two consecutive enzymatic reactions. Ligation of glutamate and cysteine,the rate-limiting step of GSH de novo synthesis, is catalyzed by glutamate-cysteine ligase. The following addition of glycine to the dipeptide is catalyzed by glutathione synthetase, EC 6.3.2.3) [Wisniewski 2014]; positive interaction between two subunits of glutamate-cysteine ligase is detected using the yeast two-hybrid system. Enzyme protein structure prediction using the glutamate-cysteine ligase in complex with Mg2+ and L-glutamate, comparisons of tertiary structures, overview [Wisniewski 2014]; physiological function (the enzyme catalyses the synthesis of gamma-glutamylcysteine, a precursor of glutathione (GSH). GSH is an important intracellular molecule that protects cells against endogenous and exogenous oxidative stress, and plays a critical role in maintaining cellular redox homeostasis) [Wisniewski 2014]
Localisation in Ancylostoma ceylanicum: intracellular [Wisniewski 2014]
Subunits in Ancylostoma ceylanicum: heterodimer (1 * 74760, catalytic subunit, + 1 * 28510, regulatory subunit, sequence calculation) [Wisniewski 2014]; glutamate-cysteine ligase (GCL) is a heterodimer enzyme composed of a catalytic subunit (GCLC) and a modifier subunit (GCLM) [Wisniewski 2014]
pH optimum in Ancylostoma ceylanicum: 8 (assay at) [Wisniewski 2014]
Temperature optimum in Ancylostoma ceylanicum: 37 °C (assay at) [Wisniewski 2014]
pI in Ancylostoma ceylanicum: 5.43 (mature enzyme, sequence calculation) [Wisniewski 2014]; 6.82 (catalytic subunit, sequence calculation) [Wisniewski 2014]
Cloning in Ancylostoma ceylanicum: genes gclc and gclcm (Ace-gclc and Ace-gclm), encoding the catalytic and the regulatory subunits, the genes are located on different chromosomes, DNA and amino acid sequence determination and analysis, sequence comparisons, real-time PCR analysis enzyme expression analysis, recombinant expression of the two subunits in Saccharomyces cerevisiae in the yeast two-hybrid system [Wisniewski 2014]
Application in Ancylostoma ceylanicum: drug development (the enzyme is a target for development of specific enzyme inhibitors in the treatment of ancylostomiasis) [Wisniewski 2014]; medicine (the enzyme is a target for development of a vaccination against ancylostomiasis) [Wisniewski 2014]
Names used in Ancylostoma ceylanicum: Ace-GCL [Wisniewski 2014]; gamma-Glutamylcysteine synthetase [Wisniewski 2014]; GCL [Wisniewski 2014]; GCLC (gene name, catalytic subunit) [Wisniewski 2014]; GCLM (gene name, regulatory subunit) [Wisniewski 2014]

Protein in Agrobacterium tumefaciens: studied in [Gromes 2008]
Natural substrates and products in Agrobacterium tumefaciens: ATP + L-glutamate + L-cysteine -> ADP + phosphate + gamma-L-glutamyl-L-cysteine (redox regulation of the enzyme, overview) [Gromes 2008]
Substrates and products in Agrobacterium tumefaciens: ATP + L-glutamate + L-cysteine -> ADP + phosphate + gamma-L-glutamyl-L-cysteine [Gromes 2008]; the enzyme contains two intramolecular disulfide bridges, CC1 and CC2, CC2 plays no role in GCL redox regulation, overview [Gromes 2008]
Cofactors in Agrobacterium tumefaciens: ATP [Gromes 2008]
Metals and ions in Agrobacterium tumefaciens: Mg2+ [Gromes 2008]
Inhibitors (-) in Agrobacterium tumefaciens: buthionine sulfoximine (specific inhibitor of GCL) [Gromes 2008]; glutathione (feedback inhibition) [Gromes 2008]; no inhibition by DTT [Gromes 2008]; Na+ (72.7% inhibition at 300 mM) [Gromes 2008]
IC50 in Agrobacterium tumefaciens: 8.1 mM for glutathione [Gromes 2008]; 10.8 mM for buthionine sulfoximine [Gromes 2008]
KM in Agrobacterium tumefaciens: 0.14 mM for L-cysteine [Gromes 2008]; 0.59 mM for ATP [Gromes 2008]; 1.9 mM for L-glutamate [Gromes 2008]
kcat in Agrobacterium tumefaciens: 7920 s-1 for L-glutamate [Gromes 2008]; 7920 s-1 for L-cysteine [Gromes 2008]
Specific activity in Agrobacterium tumefaciens: 2.585 µmol/min/mg [Gromes 2008]
Subunits in Agrobacterium tumefaciens: monomer (proteobacterial GCLs remain monomeric under oxidizing and reducing conditions, overview) [Gromes 2008]
Names used in Agrobacterium tumefaciens: gamma-glutamylcysteine ligase [Gromes 2008]; GCL [Gromes 2008]

Protein in Xanthomonas campestris: studied in [Gromes 2008]
Natural substrates and products in Xanthomonas campestris: ATP + L-glutamate + L-cysteine -> ADP + phosphate + gamma-L-glutamyl-L-cysteine (redox regulation of the enzyme, overview) [Gromes 2008]
Substrates and products in Xanthomonas campestris: ATP + L-glutamate + L-cysteine -> ADP + phosphate + gamma-L-glutamyl-L-cysteine [Gromes 2008]; the enzyme contains two intramolecular disulfide bridges, CC1 and CC2, CC2 plays no role in GCL redox regulation, overview [Gromes 2008]
Cofactors in Xanthomonas campestris: ATP [Gromes 2008]
Metals and ions in Xanthomonas campestris: Mg2+ [Gromes 2008]
Inhibitors (-) in Xanthomonas campestris: buthionine sulfoximine (specific inhibitor of GCL) [Gromes 2008]; glutathione (feedback inhibition) [Gromes 2008]; no inhibition by DTT [Gromes 2008]; Na+ (79.6% inhibition at 300 mM) [Gromes 2008]
IC50 in Xanthomonas campestris: 6.4 mM for glutathione [Gromes 2008]; 7.9 mM for buthionine sulfoximine [Gromes 2008]
KM in Xanthomonas campestris: 0.07 mM for L-cysteine [Gromes 2008]; 2.3 mM for L-glutamate [Gromes 2008]; 3.1 mM for ATP [Gromes 2008]
kcat in Xanthomonas campestris: 7350 s-1 for L-glutamate [Gromes 2008]; 7350 s-1 for L-cysteine [Gromes 2008]
Specific activity in Xanthomonas campestris: 2.405 µmol/min/mg [Gromes 2008]
Subunits in Xanthomonas campestris: monomer (proteobacterial GCLs remain monomeric under oxidizing and reducing conditions, overview) [Gromes 2008]
Names used in Xanthomonas campestris: gamma-glutamylcysteine ligase [Gromes 2008]; GCL [Gromes 2008]

Protein in Actinobacillus pleuropneumoniae: D4N892 [Yang 2016]
Natural substrates and products in Actinobacillus pleuropneumoniae: ATP + L-glutamate + L-cysteine -> ADP + phosphate + gamma-L-glutamyl-L-cysteine [Yang 2016]
Cofactors in Actinobacillus pleuropneumoniae: ATP [Yang 2016]
Metals and ions in Actinobacillus pleuropneumoniae: Mg2+ (required) [Yang 2016]
Inhibitors (-) in Actinobacillus pleuropneumoniae: GSH (feedback inhibition, the gamma-GCS activity is inhibited by a high concentration of GSH) [Yang 2016]
Ki in Actinobacillus pleuropneumoniae: 0.033 mM for GSH (pH 8.5, 40°C) [Yang 2016]
KM in Actinobacillus pleuropneumoniae: kinetics [Yang 2016]; 0.199 mM for ATP (pH 8.5, 40°C, recombinant His-tagged enzyme) [Yang 2016]; 12 mM for L-glutamate (pH 8.5, 40°C, recombinant His-tagged enzyme) [Yang 2016]
Specific activity in Actinobacillus pleuropneumoniae: GshFAp has a gamma-GCS catalytic activity with Vmax of 820 U/mg [Yang 2016]
pH optimum in Actinobacillus pleuropneumoniae: 9 [Yang 2016]
Temperature optimum in Actinobacillus pleuropneumoniae: 40 °C [Yang 2016]
Cloning in Actinobacillus pleuropneumoniae: gene gshF, DNA and amino acid sequence determination and analysis, sequence comparisons and phylogenetic analysis, recombinant expression of His-tagged enzyme in Escherichia coli strain BL21(DE3) [Yang 2016]
Purification in Actinobacillus pleuropneumoniae: recombinant His-tagged enzyme from Escherichia coli strain BL21(DE3) by nickel affinity chromatography [Yang 2016]
Names used in Actinobacillus pleuropneumoniae: Asuc_1947 [Yang 2016]; bifunctional L-glutathione synthetase [Yang 2016]; gamma-GCS [Yang 2016]; glutathione biosynthesis bifunctional protein GshAB (UniProt) [Yang 2016]; gshAB (gene name, UniProt) [Yang 2016]; GshF [Yang 2016]; GshFAp [Yang 2016]

Protein in Actinobacillus succinogenes: gshAB (A6VQP8) [Yang 2016]
Natural substrates and products in Actinobacillus succinogenes: ATP + L-glutamate + L-cysteine -> ADP + phosphate + gamma-L-glutamyl-L-cysteine [Yang 2016]
Cofactors in Actinobacillus succinogenes: ATP [Yang 2016]
Metals and ions in Actinobacillus succinogenes: Mg2+ (required) [Yang 2016]
Inhibitors (-) in Actinobacillus succinogenes: GSH (feedback inhibition, the gamma-GCS activity is inhibited by a high concentration of GSH) [Yang 2016]
Ki in Actinobacillus succinogenes: 0.043 mM for GSH (pH 8.5, 40°C, recombinant His-tagged enzyme) [Yang 2016]
KM in Actinobacillus succinogenes: kinetics [Yang 2016]; 0.05 mM for L-cysteine (pH 8.5, 40°C, recombinant His-tagged enzyme) [Yang 2016]; 0.385 mM for ATP (pH 8.5, 40°C, recombinant His-tagged enzyme) [Yang 2016]; 11 mM for L-glutamate (pH 8.5, 40°C, recombinant His-tagged enzyme) [Yang 2016]
Specific activity in Actinobacillus succinogenes: GshFAs has a high gamma-GCS catalytic activity with Vmax of 1560 U/mg [Yang 2016]
pH optimum in Actinobacillus succinogenes: 9 [Yang 2016]
Temperature optimum in Actinobacillus succinogenes: 40 °C [Yang 2016]
Cloning in Actinobacillus succinogenes: gene gshF, DNA and amino acid sequence determination and analysis, sequence comparisons and phylogenetic analysis, recombinant expression of His-tagged enzyme in Escherichia coli strain BL21(DE3) [Yang 2016]
Purification in Actinobacillus succinogenes: recombinant His-tagged enzyme from Escherichia coli strain BL21(DE3) by nickel affinity chromatography [Yang 2016]
Names used in Actinobacillus succinogenes: Asuc_1947 [Yang 2016]; bifunctional L-glutathione synthetase [Yang 2016]; glutathione biosynthesis bifunctional protein GshAB (UniProt) [Yang 2016]; gshAB (gene name, UniProt) [Yang 2016]; GshF [Yang 2016]; GshFAs [Yang 2016]

Protein in Sus scrofa: studied in [Griffith 1999]
Reaction and mechanism in Sus scrofa: ATP + L-glutamate + L-cysteine = ADP + phosphate + gamma-L-glutamyl-L-cysteine (enzyme-bound reaction intermediate is a gamma-glutamyl-phosphate, active site cysteine, mechanism) [Griffith 1999]
Natural substrates and products in Sus scrofa: ATP + L-Glu + L-Cys => ADP + phosphate + gamma-L-Glu-L-Cys (rate limiting and first step in glutathione biosynthesis, GSH metabolism, overview) [Griffith 1999]; GSH synthesis is controlled by the amount of enzyme, L-cysteine and by feedback inhibition exerted by GSH [Griffith 1999]
Substrates and products in Sus scrofa: ATP + L-Glu + L-Cys => ADP + phosphate + gamma-L-Glu-L-Cys [Griffith 1999]
Cofactors in Sus scrofa: ATP (the gamma-phosphate is located close to the glutamate binding site by the glycine-rich P-loop, built by the motif M(A/G)FGMGXXCLQ, to facilitate the formation of the enzyme-bound reaction intermediate gamma-glutamyl-phosphate) [Griffith 1999]
Inhibitors (-) in Sus scrofa: cysteamine (rapid inactivation, reversible by thiols) [Griffith 1999]; GSH (feedback inhibition) [Griffith 1999]
Localisation in Sus scrofa: cytosol (exclusively) [Griffith 1999]
Source tissue in Sus scrofa: kidney [Griffith 1999]; liver [Griffith 1999]
Subunits in Sus scrofa: dimer (1 * 73000, about, heavy catalytic subunit, + 1 * 31000, about, light regulatory subunit, SDS-PAGE) [Griffith 1999]; quaternary structure [Griffith 1999]
Molecular weight in Sus scrofa: 31000 Da (1 * 73000, about, heavy catalytic subunit, + 1 * 31000, about, light regulatory subunit, SDS-PAGE) [Griffith 1999]; 73000 Da (1 * 73000, about, heavy catalytic subunit, + 1 * 31000, about, light regulatory subunit, SDS-PAGE) [Griffith 1999]
Stability in Sus scrofa: enzyme is inactivated by freezing [Griffith 1999]
Storage in Sus scrofa: -20°C, purified enzyme, 25% glycerol, indefinitely stable [Griffith 1999]
Purification in Sus scrofa: from liver [Griffith 1999]
Names used in Sus scrofa: gamma-GCS [Griffith 1999]; gamma-Glutamylcysteine synthetase [Griffith 1999]

Protein in Onchocerca volvulus: gcs-1 (Q9NFN6) [Lüersen 2000]
Natural substrates and products in Onchocerca volvulus: ATP + L-Glu + L-Cys <=> ADP + phosphate + gamma-L-Glu-L-Cys (first and rate-limiting step in the glutathione biosynthesis, important for maintenance of the intracellular thiol redox status and in detoxification processes) [Lüersen 2000]
Substrates and products in Onchocerca volvulus: ATP + L-Glu + L-Cys <=> ADP + phosphate + gamma-L-Glu-L-Cys [Lüersen 2000]
Cofactors in Onchocerca volvulus: ATP [Lüersen 2000]
Inhibitors (-) in Onchocerca volvulus: cystamine (irreversible) [Lüersen 2000]; L-buthionine-R,S-sulfoximine (i.e. BSO, specific, irreversible) [Lüersen 2000]
Ki in Onchocerca volvulus: 0.00013 mM for L-buthionine-R,S-sulfoximine (pH 8.0, 37°C) [Lüersen 2000]; 0.0039 mM for cystamine (pH 8.0, 37°C) [Lüersen 2000]
KM in Onchocerca volvulus: preliminary steady state kinetics [Lüersen 2000]; 1.2 mM for L-glutamate (pH 8.0, 37°C) [Lüersen 2000]
Subunits in Onchocerca volvulus: x * 74200, amino acid sequence calculation [Lüersen 2000]
Molecular weight in Onchocerca volvulus: 74200 Da (x * 74200, amino acid sequence calculation) [Lüersen 2000]
pH optimum in Onchocerca volvulus: 8 (assay at) [Lüersen 2000]
Temperature optimum in Onchocerca volvulus: 37 °C (assay at) [Lüersen 2000]
Cloning in Onchocerca volvulus: DNA and amino acid sequence determination and analysis, single copy gene, genomic structure [Lüersen 2000]
Application in Onchocerca volvulus: pharmacology (the enzyme is a potential drug target) [Lüersen 2000]
Names used in Onchocerca volvulus: gamma-GCS [Lüersen 2000]; gamma-Glutamylcysteine synthetase [Lüersen 2000]

Protein in [Candida] boidinii: studied in [Griffith 1999]
Natural substrates and products in [Candida] boidinii: ATP + L-Glu + L-Cys => ADP + phosphate + gamma-L-Glu-L-Cys (rate limiting and first step in glutathione biosynthesis, GSH metabolism, overview) [Griffith 1999]
Substrates and products in [Candida] boidinii: ATP + L-Glu + L-Cys => ADP + phosphate + gamma-L-Glu-L-Cys [Griffith 1999]
Cofactors in [Candida] boidinii: ATP [Griffith 1999]
Inhibitors (-) in [Candida] boidinii: buthionine sulfoximine [Griffith 1999]; GSH (feedback inhibition) [Griffith 1999]
Ki in [Candida] boidinii: 3.1 mM for GSH [Griffith 1999]
KM in [Candida] boidinii: 0.2 mM for ATP [Griffith 1999]; 0.4 mM for L-cysteine [Griffith 1999]; 1.4 mM for L-glutamate [Griffith 1999]
Specific activity in [Candida] boidinii: 0.013 µmol/min/mg [Griffith 1999]
Subunits in [Candida] boidinii: dimer (2 * 60000, SDS-PAGE) [Griffith 1999]
Molecular weight in [Candida] boidinii: 60000 Da (2 * 60000, SDS-PAGE) [Griffith 1999]
Stability in [Candida] boidinii: enzyme is inactivated by freezing [Griffith 1999]
Cloning in [Candida] boidinii: DNA sequence determination and analysis [Griffith 1999]
Names used in [Candida] boidinii: gamma-GCS [Griffith 1999]; gamma-Glutamylcysteine synthetase [Griffith 1999]

Protein in Nostoc sp.: PCC 7120 [Ashida 2005]
Natural substrates and products in Nostoc sp.: ATP + L-glutamate + L-cysteine -> ADP + phosphate + gamma-L-glutamyl-L-cysteine (first step of glutathione synthesis) [Ashida 2005]
Substrates and products in Nostoc sp.: ATP + L-glutamate + L-cysteine -> ADP + phosphate + gamma-L-glutamyl-L-cysteine [Ashida 2005]
Inhibitors (-) in Nostoc sp.: glutathione [Ashida 2005]; L-buthionine sulfoximine [Ashida 2005]
Ki in Nostoc sp.: 6.5 mM for glutathione [Ashida 2005]; 29.3 mM for L-buthionine sulfoximine [Ashida 2005]
KM in Nostoc sp.: 0.14 mM for L-cysteine (pH 8.4, 25°C) [Ashida 2005]; 0.23 mM for ATP (pH 8.4, 25°C) [Ashida 2005]; 0.82 mM for L-glutamate (pH 8.4, 25°C) [Ashida 2005]
Subunits in Nostoc sp.: x * 45000, SDS-PAGE [Ashida 2005]
Molecular weight in Nostoc sp.: 45000 Da (x * 45000, SDS-PAGE) [Ashida 2005]
Cloning in Nostoc sp.: expression in Escherichia coli [Ashida 2005]
Names used in Nostoc sp.: gamma-GCS [Ashida 2005]; gamma-Glutamylcysteine synthetase [Ashida 2005]

Protein in Unio tumidus: B4YE15 (fragment) [Coffinet 2008]
Natural substrates and products in Unio tumidus: ATP + L-glutamate + L-cysteine -> ADP + phosphate + gamma-L-glutamyl-L-cysteine (first step in the biosynthesis of glutathione, pathway overview) [Coffinet 2008]
Substrates and products in Unio tumidus: ATP + L-glutamate + L-cysteine -> ADP + phosphate + gamma-L-glutamyl-L-cysteine [Coffinet 2008]
Cofactors in Unio tumidus: ATP [Coffinet 2008]
Metals and ions in Unio tumidus: Mg2+ [Coffinet 2008]
Localisation in Unio tumidus: cytosol [Coffinet 2008]
Source tissue in Unio tumidus: digestive gland [Coffinet 2008]; gill [Coffinet 2008]; seasonal variations of activity in the digestive gland and to a lesser extent in the gills occur with activity increasing in spring compared to winter, no sex differences [Coffinet 2008]
pH optimum in Unio tumidus: 8.2-8.3 (assay at) [Coffinet 2008]
Temperature optimum in Unio tumidus: 25 °C (assay at) [Coffinet 2008]
Storage in Unio tumidus: -80°C, gills and in the digestive gland frozen without buffer, at least 6 days, loss of activity compared to fresh tissues, the activity in digestive gland, but in gills, is stable after addition of mM phosphate buffer containing PMSF, L-serine borate, and acivicin [Coffinet 2008]
Cloning in Unio tumidus: partial DNA and amino acid sequence determination and analysis [Coffinet 2008]
Names used in Unio tumidus: GCL [Coffinet 2008]; glutamate cysteine ligase [Coffinet 2008]

Protein in Streptococcus agalactiae serogroup V: gshAB (Q8DXM9) [Jiang 2016]
Natural substrates and products in Streptococcus agalactiae serogroup V: ATP + L-glutamate + L-cysteine -> ADP + phosphate + gamma-L-glutamyl-L-cysteine [Jiang 2016]
Cofactors in Streptococcus agalactiae serogroup V: ATP [Jiang 2016]
Metals and ions in Streptococcus agalactiae serogroup V: Mg2+ (required) [Jiang 2016]
Variants in Streptococcus agalactiae serogroup V: enzymatic production of glutathione by recombinant cell-free bifunctional gamma-glutamylcysteine synthetase/glutathione synthetase (gamma-GCS-GS or GshF) coupled with in vitro acetate kinase-based ATP generation in Escherichia coli strain Rosetta (DE3), method optimization. The recombinant enzyme comprises both the activities of gamma-glutamylcysteine synthetase (gamma-GCS or GSHI, EC 6.3.2.2) and GSH synthetase (GS or GSHII, EC 6.3.2.3). The gshF from Streptomyces thermophilus shows poor expression levels compared to gshF from Streptomyces agalactiae. GSH production resulting from a combination of recombinant Escherichia coli BL21(DE3) expressing gshF from Streptomyces agalactiae with recombinant Escherichia coli BL21(DE3) expressing acetate kinase from Lactobacillus sanfranciscensis is 2.5 times higher than that of gshF from Streptomyces thermophilus [Jiang 2016]
pH optimum in Streptococcus agalactiae serogroup V: 6.8 (assay at) [Jiang 2016]
Temperature optimum in Streptococcus agalactiae serogroup V: 30 °C (assay at) [Jiang 2016]
Cloning in Streptococcus agalactiae serogroup V: gene gshF, recombinant expression in Escherichia coli strain Rosetta (DE3), coexpression with acetate kinase (gene ack) from Lactobacillus sanfranciscensis [Jiang 2016]
Names used in Streptococcus agalactiae serogroup V: gamma-GCS [Jiang 2016]; gamma-Glutamylcysteine synthetase [Jiang 2016]; gshAB [Jiang 2016]; GshF [Jiang 2016]; GSHI [Jiang 2016]; cf. EC 6.3.2.3 [Jiang 2016]

References:
[Board 1980] Board, P.G.; Smith, J.E.; Moore, K.; Ou, D. Erythrocyte gamma-glutamylcysteine synthetase from normal and low-glutathione sheep (1980), Biochim. Biophys. Acta, 613, 534-541.
[Griffith 1999] Griffith, O.W.; Mulcahy, R.T. The enzymes of glutathione synthesis: gamma-glutamylcysteine synthetase (1999), Adv. Enzymol. Relat. Areas Mol. Biol., 73, 209-267.
[Lüersen 2000] Lüersen, K.; Muller, S.; Hussein, A.; Liebau, E.; Walter, R.D. The gamma-glutamylcysteine synthetase of Onchocerca volvulus (2000), Mol. Biochem. Parasitol., 111, 243-251.
[Ashida 2005] Ashida, H.; Sawa, Y.; Shibata, H. Cloning, biochemical and phylogenetic characterizations of gamma-glutamylcysteine synthetase from Anabaena sp. PCC 7120 (2005), Plant Cell Physiol., 46, 557-562.
[Hothorn 2006] Hothorn, M.; Wachter, A.; Gromes, R.; Stuwe, T.; Rausch, T.; Scheffzek, K. Structural basis for the redox control of plant glutamate cysteine ligase (2006), J. Biol. Chem., 281, 27557-27565.
[Coffinet 2008] Coffinet, S.; Cossu-Leguille, C.; Rodius, F.; Vasseur, P. Glutamate cysteine ligase (GCL) in the freshwater bivalve Unio tumidus: Impact of storage conditions and seasons on activity and identification of partial coding sequence of the catalytic subunit (2008), Comp. Biochem. Physiol. B, 151B, 88-95.
[Gromes 2008] Gromes, R.; Hothorn, M.; Lenherr, E.D.; Rybin, V.; Scheffzek, K.; Rausch, T. The redox switch of gamma-glutamylcysteine ligase via a reversible monomer-dimer transition is a mechanism unique to plants (2008), Plant J., 54, 1063-1075.
[Sharma 2009] Sharma, S.K.; Banyal, H.S. gamma-glutamylcysteine synthetase from Plasmodium berghei (2009), Parasitol. Int., 58, 145-153.
[Jiang 2016] Jiang, Y.; Tao, R.; Shen, Z.; Sun, L.; Zhu, F.; Yang, S. Enzymatic production of glutathione by bifunctional gamma-glutamylcysteine synthetase/glutathione synthetase coupled with in vitro acetate kinase-based ATP generation (2016), Appl. Biochem. Biotechnol., 180, 1446-1455 .
[Yang 2016] Yang, J.; Li, W.; Wang, D.; Wu, H.; Li, Z.; Ye, Q. Characterization of bifunctional L-glutathione synthetases from Actinobacillus pleuropneumoniae and Actinobacillus succinogenes for efficient glutathione biosynthesis (2016), Appl. Microbiol. Biotechnol., 100, 6279-6289 .
[Wisniewski 2014] Wisniewski, M.; Lapinski, M.; Zdziarska, A.; Dlugosz, E.; Baska, P. Molecular cloning and analysis of Ancylostoma ceylanicum glutamate-cysteine ligase (2014), Mol. Biochem. Parasitol., 196, 12-20 .
[Kong 2017] Kong, M.; Wang, F.; Tian, L.; Tang, H.; Zhang, L. Functional identification of glutamate cysteine ligase and glutathione synthetase in the marine yeast Rhodosporidium diobovatum (2017), Naturwissenschaften, 105, doi: 10.1007/s00114-017-1520-2 .